Regulon: His_leader regulon
Species: Vibrio harveyi ATCC BAA-1116
Database: RegPrecise 3
Biological process: Histidine biosynthesis
Regulator family: RF00514
Regulog: His_leader - Vibrionales
Regulator type: RNA regulatory element
Size: 8 genes in 1 operons
Method: comparative genomics reconstruction; positions are relative to the first gene's start codon

Regulated operons:
- hisG-hisD-hisC-hisB-hisH-hisA-hisF-hisI. Element: CATCACCATCATCAC... at -191 (score 73.6). Genes: hisG (VIBHAR_01830): ATP phosphoribosyltransferase (EC 2.4.2.17); hisD (VIBHAR_01831): Histidinol dehydrogenase (EC 1.1.1.23); hisC (VIBHAR_01832): Histidinol-phosphate aminotransferase (EC 2.6.1.9); hisB (VIBHAR_01833): Histidinol-phosphatase (EC 3.1.3.15) / Imidazoleglycerol-phosphate dehydratase (EC 4.2.1.19); hisH (VIBHAR_01834): Imidazole glycerol phosphate synthase amidotransferase subunit (EC 2.4.2.-); hisA (VIBHAR_01835): Phosphoribosylformimino-5-aminoimidazole carboxamide ribotide isomerase (EC 5.3.1.16); hisF (VIBHAR_01836): Imidazole glycerol phosphate synthase cyclase subunit (EC 4.1.3.-); hisI (VIBHAR_01837): Phosphoribosyl-AMP cyclohydrolase (EC 3.5.4.19) / Phosphoribosyl-ATP pyrophosphatase (EC 3.6.1.31).
